MNXR191583: reaction in the MetaNetX namespace

Reaction: 7-O-methylluteone epoxide + a reduced two electron carrier = dihydrofurano derivative + Acceptor
Not balanced or not checked.

The same reaction in each source database:
- MetaCyc RXN-14894: 7-O-methylluteone epoxide + a reduced two electron carrier => dihydrofurano derivative + an oxidized electron carrier
